Regulatory pathways controlling cell proliferation and differentiation
Nerve Enlargement in Patients with INF2 Variants Causing Peripheral Neuropathy and Focal Segmental Glomerulosclerosis. Quynh Tran Thuy Huong, et al. Biomedicines. 2025 Jan;13(1). PMC11763285, F5

Regulatory pathways controlling cell proliferation and differentiation. The figure illustrates the signaling flow and crosstalk, together with positive (black arrows), dotted line or negative (red) control for the cascades. Classically, two tumor suppressors, NF1 and NF2, have been implicated in the peripheral nerve sheath tumors. NF1 (neurofibromin) converts active Ras (GTP-bound) to inactive Ras (GDP-bound). Activated GTP-Ras increases cell growth by evoking mitogen-activated protein kinase (MAPK) signaling (also known as the Ras–Raf–MEK–ERK pathway, box 1) as well as PI3K–AKT–mTOR signaling (box 2) [38,39,40,41]. These signal pathways mediate a wide variety of cellular functions, including cell proliferation, survival, and differentiation. NF2 (Merlin), box 3, is implicated as a negative regulator of Rac1, mTOR, and Hippo/YAP signaling, as well as the MAPK signaling pathway, the activation of all increases cell growth [42]. Recent genetic studies have shown that mutations in LZTR1, SMARCB1, and COQ6 cause schwannomatosis. Loss of LZTR1 functions decrease the ubiquitination of Ras, thereby overactivating MAPK signaling. Dysregulation of the Ras–MARK signaling pathway presents clinically as a set of disorders of RASopathy (NF1, Noonan syndrome, etc.) [43]. A Ras GTPase, RIT1, has emerged as a driver of human diseases, i.e., Noonan syndrome and cancer. The mechanism is ascribed to the inability of RIT1 variants to interact with LZTR1, which hampers the protein degradation of RIT1 [44,45]. INF2 elongates and severs the linear F-actin filaments. INF2 also controls gene transcription by facilitating the nuclear transition of MRTF and activating the transcription of serum response factor (SRF) target genes, which encode structural and regulatory effectors of actin dynamics [46]. Abbreviations: PI3K, phosphatidylinositol 3-kinase; RTK, receptor tyrosine kinase; YAP, yes-associated protein; mTOR, mammalian target of rapamycin; PAK1, p21-activated kinase 1; LZTR1, leucine-zipper-like transcriptional regulator 1; RIT1, GTP-binding protein Rit1; SRF, serum response factor, MRTF, myocardin-related transcription factors

Possible Homo sapiens genes, matched automatically to the figure's text: LZTR1, CDC42, NF2, MTOR, RIT1, COQ6, SMARCB1, PAK1, INF2, SRF
